Reaction: NAD+ + 5alpha-Androstane-3alpha,17beta-diol <-> NADH + H+ + 5alpha-Androstan-3alpha-ol-17-one (SABIO-RK)

Mesocricetus auratus: 3alpha(17beta)-hydroxysteroid dehydrogenase (NAD+) (EC 1.1.1.239). Source: Demonstration of 3 alpha(17 beta)-hydroxysteroid dehydrogenase distinct from 3 alpha-hydroxysteroid dehydrogenase in hamster liver (PMID 2317205).
  - NAD+ + 5alpha-Androstane-3alpha,17beta-diol => 5alpha-Androstan-3alpha-ol-17-one + H+ + NADH; tissue liver; rate law Michaelis-Menten; pH 7.5, 25 °C; Km(5alpha-Androstane-3alpha,17beta-diol) 3.1e-06 M, kcat/Km(5alpha-Androstane-3alpha,17beta-diol) 1.45e+05 M^-1 s^-1, kcat 0.45 s^-1, concentration(NAD+) 0.002 M, concentration(5alpha-Androstane-3alpha,17beta-diol) 6e-07 to 6.2e-06 M